Relations of Homo sapiens TAAR1 in Comparative Toxicogenomics Database, through Pathway Commons
This database curates links between chemicals and genes. Its gene-to-gene pairs are inferred by rule, often only because both genes are linked to the same chemical, so the cited papers may not show a direct effect.

TAAR1 catalyses a step that precedes the step catalysed by CGA [PMID 23071612]; CGB3 [PMID 19541795]; CGB5 [PMID 19541795]; CGB8 [PMID 19541795]; LHB [PMID 23071612].
TAAR1 changes the state of ARRB2 [PMID 25191754]; CARM1 [PMID 20360387]; DISC1 [PMID 16293762]; ESR1 [PMID 20360387]; GLP1R [PMID 25191754]; GRK2 [PMID 25191754]; HRH2; INHBA [PMID 20074812]; PDE4B [PMID 16293762]; PRL [PMID 20074812]; PTK2 [PMID 12826277]; RAP1B [PMID 21693435]; TFF1 [PMID 20360387].
TAAR1 controls production of 3',5'-cyclic AMP.
TAAR1 is affected by (R)-noradrenaline; 2-palmitoylglycerol [PMID 37199045]; 2-phenylethylamine [PMID 17234900, 19725810]; Citalopram [PMID 17234900]; Citalopram analog [PMID 17234900]; Octopamine [PMID 17234900, 19725810]; desipramine [PMID 17234900]; dopamine; methamphetamine; methylphenidate [PMID 17234900]; serotonin; tryptamine [PMID 17234900, 19725810]; tyramine [PMID 17234900, 19725810].